Pathway figure: Role of the nitric oxide–cyclic guanosine monophosphate–protein kinase G pathway in the cardiomyocyte
Paper: New strategies for heart failure with preserved ejection fraction: the importance of targeted therapies for heart failure phenotypes. Michele Senni, et al. Eur Heart J. 2014 Oct 21;35(40):2797-2815. PMC4204003, Figure 3
Candidate Homo sapiens genes, from OCR of the figure and alias matching: PGC, NPPA, CNP, SGCB

Caption: Role of the nitric oxide–cyclic guanosine monophosphate–protein kinase G pathway in the cardiomyocyte. Cardiomyocyte signalling pathways involved in regulating cardiac titin stiffness. ANP, atrial natriuretic peptide; BNP, brain natriuretic peptide; CNP, c-type natriuretic peptide; NO, nitric oxide; PDE5, phosphodiesterase-5; pGC, particulate guanylyl cyclase; sGC, soluble guanylyl cyclase. Adapted with permission from the Journal of Molecular and Cellular Cardiology 2009;46:490–498.
